Pathway figure: Schematic model of TBL1XR1-promoting ERK activation and gastric cancer progression
Paper: Transducin (β)-like 1 X-linked receptor 1 promotes gastric cancer progression via the ERK1/2 pathway. Q Zhou, et al. Oncogene. 2017 Mar 30;36(13):1873-1886. PMC5378934, Figure 8
Text mining of the figure suggests these Homo sapiens genes: CDH1, CDH2, ZEB2, TBL1XR1, CTNNB1, MMP7

Caption: Schematic model of TBL1XR1-promoting ERK activation and gastric cancer progression. GC cell-derived TBL1XR1 promotes the phosphorylation of ERK1/2 via activating β-catenin/MMP7/EGFR, which facilitates the EMT, migration, invasion and metastatic potential of GC cells.
